CDC25 (SGD:S000004301)
GO-CAM causal activity model. Organism: Saccharomyces cerevisiae S288C.

Annotated activities:
- CDC25 has guanyl-nucleotide exchange factor activity [mutant phenotype: PMID 8206969]
- CDC25 acts in traversing start control point of mitotic cell cycle [mutant phenotype: PMID 3021894]
- CDC25 acts in Ras protein signal transduction [mutant phenotype: PMID 1849965]
- CDC25 acts in regulation of cell cycle [mutant phenotype: PMID 3021894]
Other statements:
- CDC25 (located in cytoplasm) [direct assay: PMID 1334534]
- CDC25 (located in cytosol) [direct assay: PMID 18930081]
- CDC25 (located in endoplasmic reticulum membrane) [direct assay: PMID 22575457]
- CDC25 (located in nucleus) [direct assay: PMID 18930081]
- CDC25 (located in plasma membrane) [direct assay: PMID 8893498]